protein O-[N-acetyl]-glucosylation (MetaCyc pathway; reactions matched in BKMS-react)

- protein O-GlcNAc transferase (EC 2.4.1.255) [Homo sapiens EOGT, OGT; Mus musculus Eogt, Ogt; Arabidopsis thaliana SEC, SPY]: UDP-N-acetyl-alpha-D-glucosamine + [protein]-(L-serine/L-threonine) = UDP + [protein] N-acetyl-beta-D-glucosaminy-(L-serine/L-threonine) + H+
   note: natural substrates, protein
   ids: MetaCyc RXN-15205
- protein O-GlcNAcase (EC 3.2.1.169) [Homo sapiens OGA; Mus musculus Oga]: [protein] N-acetyl-beta-D-glucosaminy-(L-serine/L-threonine) + H2O = N-acetyl-D-glucosamine + [protein]-(L-serine/L-threonine)
   note: natural substrates, protein
   ids: MetaCyc RXN-15215
Gene names in square brackets are Swiss-Prot proteins with that EC number.